EC 3.4.11.18: methionyl aminopeptidase (BRENDA) (part 7 of 13)
Reaction: release of N-terminal amino acids, preferentially methionine, from peptides and arylamides
IC50 in Escherichia coli: 0.0229 mM for (3R)-amino-(2S)-hydroxyheptanoyl-Ala-Leu methyl ester (IC50: 0.0229 mM) [Luo 2003]; 0.0328 mM for 3-aminopyridine-2-carboxylic acid thiazol-2-ylamide (IC50: 1.7 mM, IC50: 0.0328 mM) [Luo 2003]; 0.1 mM for fumagillin (IC50 above 0.1 mM) [Luo 2003]; 0.1 mM for 3-(2-nitrobenzoyloxy)pyridine-2-carboxylic acid thiatol-2-ylamide (IC50 above 0.1 mM) [Luo 2003]; 0.0025 mM for L-MetStaCys (in 25 mM HEPES buffer at 30°C (pH 7.5)) [Mitra 2006]; 0.0043 mM for L-MetStaVal (in 25 mM HEPES buffer at 30°C (pH 7.5)) [Mitra 2006]; 0.000049 mM for L134 [Qiu 2007]; 0.00013 mM for L288 [Qiu 2007]; 0.00072 mM for N-(1,3-thiazol-2-yl)-3-[(N-[2-[2-(2-[2-[(1H-triaziren-1-ylacetyl)amino]ethoxy]ethoxy)ethoxy]-4-[3-(trifluoromethyl)-3H-diaziren-3-yl]benzoyl]glycyl)amino]pyridine-2-carboxamide [Qiu 2007]; 0.000804 mM for N-1,3-thiazol-2-yl-3-(N-[(2-2-[(1H-triaziren-1-ylacetyl)amino]ethoxy]-4-[[3-(trifluoromethyl)-[3H-diaziren-3-yl]phenyl)carbonyl]glycyl]amino)pyridine-2-carboxamide [Qiu 2007]; 0.00025 mM for 5-(2,5-dichlorophenyl)furan-2-carboxylic acid (Mn(II)-form of the enzyme) [Vedantham 2008a]; 0.00032 mM for 5-(2,4-dimethoxyphenyl)furan-2-carboxylic acid (Mn(II)-form of the enzyme) [Vedantham 2008a]; 0.00042 mM for 5-(2,5-dimethoxyphenyl)furan-2-carboxylic acid (Mn(II)-form of the enzyme) [Vedantham 2008a]; 0.00044 mM for 5-(2,4-dichlorophenyl)furan-2-carboxylic acid (Mn(II)-form of the enzyme) [Vedantham 2008a]; 0.00048 mM for 5-(2-ethoxyphenyl)furan-2-carboxylic acid (Mn(II)-form of the enzyme) [Vedantham 2008a]; 0.00053 mM for 5-(2,3-dimethylphenyl)furan-2-carboxylic acid (Mn(II)-form of the enzyme) [Vedantham 2008a]; 0.00055 mM for 5-(2-methoxyphenyl)furan-2-carboxylic acid (Mn(II)-form of the enzyme) [Vedantham 2008a]; 0.00067 mM for 5-(4-methylnaphthalen-1-yl)furan-2-carboxylic acid (Mn(II)-form of the enzyme) [Vedantham 2008a]; 0.00089 mM for 5-(2-(trifluoromethyl)phenyl)thiophene-2-carboxylic acid (Mn(II)-form of the enzyme) [Vedantham 2008a]; 0.0009-4 mM for 5-(2,3-dichlorophenyl)furan-2-carboxylic acid (Mn(II)-form of the enzyme) [Vedantham 2008a]; 0.00118 mM for 5-(2,5-dimethylphenyl)thiophene-2-carboxylic acid (Mn(II)-form of the enzyme) [Vedantham 2008a]; 0.00151 mM for 5-(2-methylphenyl)thiophene-2-carboxylic acid (Mn(II)-form of the enzyme) [Vedantham 2008a]; 0.00275 mM for 5-(2,3-dimethoxyphenyl)furan-2-carboxylic acid (Mn(II)-form of the enzyme) [Vedantham 2008a]; 0.00338 mM for 5-(2,3-dimethylphenyl)thiophene-2-carboxylic acid (Mn(II)-form of the enzyme) [Vedantham 2008a]
IC50 in Escherichia coli: 0.004 mM for 5-(2,5-dimethylphenyl)thiophene-2-carboxylic acid (Fe(II)-form of the enzyme) [Vedantham 2008a]; 0.0046 mM for 5-(2,5-dimethoxyphenyl)thiophene-2-carboxylic acid (Mn(II)-form of the enzyme) [Vedantham 2008a]; 0.00499 mM for 5-(2-methoxyphenyl)thiophene-2-carboxylic acid (Mn(II)-form of the enzyme) [Vedantham 2008a]; 0.00508 mM for 5-(2-ethoxyphenyl)thiophene-2-carboxylic acid (Mn(II)-form of the enzyme) [Vedantham 2008a]; 0.0077 mM for 5-(2,4-dimethoxyphenyl)thiophene-2-carboxylic acid (Fe(II)-form of the enzyme) [Vedantham 2008a]; 0.00889 mM for 5-(2,4-dimethoxyphenyl)thiophene-2-carboxylic acid (Mn(II)-form of the enzyme) [Vedantham 2008a]; 0.0095 mM for 5-(2,5-dimethoxyphenyl)furan-2-carboxylic acid (Fe(II)-form of the enzyme) [Vedantham 2008a]; 0.0097 mM for 5-(2,5-dimethoxyphenyl)thiophene-2-carboxylic acid (Fe(II)-form of the enzyme) [Vedantham 2008a]; 0.0099 mM for 5-(2,4-dimethoxyphenyl)thiophene-2-carboxylic acid (Co(II)-form of the enzyme) [Vedantham 2008a]; 0.0264 mM for 5-(2,3-dimethylphenyl)furan-2-carboxylic acid (Fe(II)-form of the enzyme) [Vedantham 2008a]; 0.0273 mM for 5-(2-methoxyphenyl)thiophene-2-carboxylic acid (Co(II)-form of the enzyme) [Vedantham 2008a]; 0.0286 mM for 5-(2,5-dimethoxyphenyl)furan-2-carboxylic acid (Co(II)-form of the enzyme) [Vedantham 2008a]; 0.03 mM for 5-(2,3-dichlorophenyl)furan-2-carboxylic acid (Fe(II)-form of the enzyme) [Vedantham 2008a]; 0.0357 mM for 5-(2,5-dimethylphenyl)thiophene-2-carboxylic acid (Co(II)-form of the enzyme) [Vedantham 2008a]; 0.0359 mM for 5-(2,3-dimethoxyphenyl)furan-2-carboxylic acid (Fe(II)-form of the enzyme) [Vedantham 2008a]; 0.0373 mM for 5-(2,4-dichlorophenyl)furan-2-carboxylic acid (Fe(II)-form of the enzyme) [Vedantham 2008a]; 0.0381 mM for 5-(2,5-dichlorophenyl)furan-2-carboxylic acid (Fe(II)-form of the enzyme) [Vedantham 2008a]; 0.0419 mM for 5-(2-ethoxyphenyl)furan-2-carboxylic acid (Co(II)-form of the enzyme) [Vedantham 2008a]; 0.0457 mM for 5-(2-methoxyphenyl)thiophene-2-carboxylic acid (Ni(II)-form of the enzyme) [Vedantham 2008a]; 0.0477 mM for 5-(2-methoxyphenyl)thiophene-2-carboxylic acid (Fe(II)-form of the enzyme) [Vedantham 2008a]; 0.05 mM for 5-(2,5-dichlorophenyl)furan-2-carboxylic acid (Co(II)-form of the enzyme) [Vedantham 2008a]; 0.05 mM for 5-(4-methylnaphthalen-1-yl)furan-2-carboxylic acid (Co(II)-form of the enzyme) [Vedantham 2008a]; 0.05 mM for 5-(2,3-dimethylphenyl)furan-2-carboxylic acid (Co(II)-form of the enzyme) [Vedantham 2008a]
IC50 in Escherichia coli: 0.05 mM for 5-(2,3-dichlorophenyl)furan-2-carboxylic acid (Co(II)-form of the enzyme) [Vedantham 2008a]; 0.05 mM for 5-(2,4-dichlorophenyl)furan-2-carboxylic acid (Co(II)-form of the enzyme) [Vedantham 2008a]; 0.05 mM for 5-(2,3-dimethoxyphenyl)furan-2-carboxylic acid (Co(II)-form of the enzyme) [Vedantham 2008a]; 0.05 mM for 5-(2,4-dimethoxyphenyl)furan-2-carboxylic acid (Co(II)-form of the enzyme) [Vedantham 2008a]; 0.05 mM for 5-(2-methylphenyl)thiophene-2-carboxylic acid (Co(II)-form of the enzyme) [Vedantham 2008a]; 0.05 mM for 5-(2-ethoxyphenyl)thiophene-2-carboxylic acid (Co(II)-form of the enzyme) [Vedantham 2008a]; 0.05 mM for 5-(2-(trifluoromethyl)phenyl)thiophene-2-carboxylic acid (Co(II)-form of the enzyme) [Vedantham 2008a]; 0.05 mM for 5-(2,3-dimethylphenyl)thiophene-2-carboxylic acid (Co(II)-form of the enzyme) [Vedantham 2008a]; 0.05 mM for 5-(2,5-dimethoxyphenyl)thiophene-2-carboxylic acid (Co(II)-form of the enzyme) [Vedantham 2008a]; 0.05 mM for 5-(2-ethoxyphenyl)furan-2-carboxylic acid (Fe(II)-form of the enzyme) [Vedantham 2008a]; 0.05 mM for 5-(4-methylnaphthalen-1-yl)furan-2-carboxylic acid (Fe(II)-form of the enzyme) [Vedantham 2008a]; 0.05 mM for 5-(2,4-dimethoxyphenyl)furan-2-carboxylic acid (Fe(II)-form of the enzyme) [Vedantham 2008a]; 0.05 mM for 5-(2-methylphenyl)thiophene-2-carboxylic acid (Fe(II)-form of the enzyme) [Vedantham 2008a]; 0.05 mM for 5-(2-ethoxyphenyl)thiophene-2-carboxylic acid (Fe(II)-form of the enzyme) [Vedantham 2008a]; 0.05 mM for 5-(2-(trifluoromethyl)phenyl)thiophene-2-carboxylic acid (Fe(II)-form of the enzyme) [Vedantham 2008a]; 0.05 mM for 5-(2,3-dimethylphenyl)thiophene-2-carboxylic acid (Fe(II)-form of the enzyme) [Vedantham 2008a]; 0.05 mM for 5-(2,5-dichlorophenyl)furan-2-carboxylic acid (Ni(II)-form of the enzyme) [Vedantham 2008a]; 0.05 mM for 5-(2-ethoxyphenyl)furan-2-carboxylic acid (Ni(II)-form of the enzyme) [Vedantham 2008a]; 0.05 mM for 5-(4-methylnaphthalen-1-yl)furan-2-carboxylic acid (Ni(II)-form of the enzyme) [Vedantham 2008a]; 0.05 mM for 5-(2,3-dimethylphenyl)furan-2-carboxylic acid (Ni(II)-form of the enzyme) [Vedantham 2008a]; 0.05 mM for 5-(2,3-dichlorophenyl)furan-2-carboxylic acid (Ni(II)-form of the enzyme) [Vedantham 2008a]; 0.05 mM for 5-(2,4-dichlorophenyl)furan-2-carboxylic acid (Ni(II)-form of the enzyme) [Vedantham 2008a]; 0.05 mM for 5-(2,3-dimethoxyphenyl)furan-2-carboxylic acid (Ni(II)-form of the enzyme) [Vedantham 2008a]; 0.05 mM for 5-(2,4-dimethoxyphenyl)furan-2-carboxylic acid (Ni(II)-form of the enzyme) [Vedantham 2008a]
IC50 in Escherichia coli: 0.05 mM for 5-(2,5-dimethoxyphenyl)furan-2-carboxylic acid (Ni(II)-form of the enzyme) [Vedantham 2008a]; 0.05 mM for 5-(2-methylphenyl)thiophene-2-carboxylic acid (Ni(II)-form of the enzyme) [Vedantham 2008a]; 0.05 mM for 5-(2-ethoxyphenyl)thiophene-2-carboxylic acid (Ni(II)-form of the enzyme) [Vedantham 2008a]; 0.05 mM for 5-(2-(trifluoromethyl)phenyl)thiophene-2-carboxylic acid (Ni(II)-form of the enzyme) [Vedantham 2008a]; 0.05 mM for 5-(2,3-dimethylphenyl)thiophene-2-carboxylic acid (Ni(II)-form of the enzyme) [Vedantham 2008a]; 0.05 mM for 5-(2,5-dimethylphenyl)thiophene-2-carboxylic acid (Ni(II)-form of the enzyme) [Vedantham 2008a]; 0.05 mM for 5-(2,4-dimethoxyphenyl)thiophene-2-carboxylic acid (Ni(II)-form of the enzyme) [Vedantham 2008a]; 0.05 mM for 5-(2,5-dimethoxyphenyl)thiophene-2-carboxylic acid (Ni(II)-form of the enzyme) [Vedantham 2008a]; 0.132 mM for 5-(2-methoxyphenyl)furan-2-carboxylic acid (Co(II)-form of the enzyme) [Vedantham 2008a]; 0.2 mM for 5-(2-methoxyphenyl)furan-2-carboxylic acid (Fe(II)-form of the enzyme) [Vedantham 2008a]; 0.2 mM for 5-(2-methoxyphenyl)furan-2-carboxylic acid (Ni(II)-form of the enzyme) [Vedantham 2008a]; 0.00051 mM for 5-(2-chlorophenyl)furan-2-carboxylic acid (in the presence of 0.1 mM Mn2+) [Huang 2007]; 0.00064 mM for imidazo[2,1-a]isoquinoline-2-carbohydrazide (in the presence of 0.005 mM Mn2+) [Huang 2007]; 0.00078 mM for 5-(2-chlorophenyl)furan-2-carboxylic acid (in the presence of 0.005 mM Mn2+) [Huang 2007]; 0.00116 mM for 5-(2-chlorophenyl)furan-2-carbohydrazide (in the presence of 0.005 mM Mn2+) [Huang 2007]; 0.00244 mM for imidazo[2,1-a]isoquinoline-2-carbohydrazide (in the presence of 0.001 mM Co2+) [Huang 2007]; 0.00431 mM for imidazo[2,1-a]isoquinoline-2-carbohydrazide (in the presence of 0.1 mM Mn2+) [Huang 2007]; 0.00578 mM for 5-(2-chlorophenyl)furan-2-carbohydrazide (in the presence of 0.01 mM Ni2+) [Huang 2007]; 0.00615 mM for imidazo[2,1-a]isoquinoline-2-carbohydrazide (in the presence of 0.01 mM Ni2+) [Huang 2007]; 0.00656 mM for 5-(2-chlorophenyl)furan-2-carbohydrazide (in the presence of 0.1 mM Mn2+) [Huang 2007]; 0.0174 mM for imidazo[2,1-a]isoquinoline-2-carbohydrazide (in the presence of 0.006 mM Fe2+) [Huang 2007]; 0.0278 mM for imidazo[2,1-a]isoquinoline-2-carbohydrazide (in the presence of 0.1 mM Co2+) [Huang 2007]; 0.058 mM for 5-(2-chlorophenyl)furan-2-carbohydrazide (in the presence of 0.006 mM Fe2+) [Huang 2007]; 0.0771 mM for 5-(2-chlorophenyl)furan-2-carbohydrazide (in the presence of 0.1 mM Co2+) [Huang 2007]
IC50 in Escherichia coli: 0.116 mM for 5-(2-chlorophenyl)furan-2-carboxylic acid (in the presence of 0.006 mM Fe2+) [Huang 2007]; 0.138 mM for 5-(2-chlorophenyl)furan-2-carboxylic acid (in the presence of 0.1 mM Co2+) [Huang 2007]; 0.141 mM for 5-(2-chlorophenyl)furan-2-carboxylic acid (in the presence of 0.01 mM Ni2+) [Huang 2007]; 0.2 mM for 5-(2-chlorophenyl)furan-2-carboxylic acid (IC50 above 0.2 mM, in the presence of 0.001 mM Co2+) [Huang 2007]; 0.00025 mM for 3-imino-4-[(E)-[2-(trifluoromethyl)phenyl]diazenyl]-3H-pyrazol-5-amine [Evdokimov 2007]; 0.00025 mM for 3-imino-4-[(E)-[3-(trifluoromethyl)phenyl]diazenyl]-3H-pyrazol-5-amine [Evdokimov 2007]; 0.00055 mM for 4-[(E)-(3-chloro-2-methylphenyl)diazenyl]-3-imino-3H-pyrazol-5-amine [Evdokimov 2007]; 0.00055 mM for 4-[(E)-(3-fluorophenyl)diazenyl]-3-imino-3H-pyrazol-5-amine [Evdokimov 2007]; 0.00058 mM for 4-[(E)-(4-fluorophenyl)diazenyl]-3-imino-3H-pyrazol-5-amine [Evdokimov 2007]; 0.00125 mM for 4-[(E)-(4-chlorophenyl)diazenyl]-3-imino-3H-pyrazol-5-amine [Evdokimov 2007]; 0.0015 mM for 3-imino-4-[(E)-(4-methoxyphenyl)diazenyl]-3H-pyrazol-5-amine [Evdokimov 2007]; 0.0017 mM for methyl [[(2S)-2-([(2S,3R)-3-amino-2-hydroxy-3-[4-(trifluoromethyl)phenyl]propanoyl]amino)propanoyl]amino]acetate [Evdokimov 2007]; 0.00175 mM for 3-[(E)-(5-amino-3-imino-3H-pyrazol-4-yl)diazenyl]benzoic acid [Evdokimov 2007]; 0.002 mM for 3-[(E)-(5-amino-3-imino-3H-pyrazol-4-yl)diazenyl]-2-hydroxybenzoic acid [Evdokimov 2007]; 0.0035 mM for methyl N-[(2S,3R)-3-amino-2-hydroxy-3-[4-(1-methylethyl)phenyl]propanoyl]-L-alanylleucinate [Evdokimov 2007]; 0.012 mM for methyl N-[(2S,3R)-3-amino-2-hydroxyheptanoyl]-L-serylleucinate [Evdokimov 2007]; 0.02 mM for 2-[([4-[(E)-(5-amino-3-imino-3H-pyrazol-4-yl)diazenyl]phenyl]sulfinyl)oxy]hydrazinecarboximidamide [Evdokimov 2007]; 0.025 mM for methyl N-[(2S,3R)-3-amino-2-hydroxy-3-(4-methylphenyl)propanoyl]-L-alanylleucinate [Evdokimov 2007]; 0.0009 mM for N-cyclopentyl-5-(3,4-dihydroxyphenyl)furan-2-carboxamide (using Fe2+-activated MetAP enzyme) [Wang 2009]; 0.001 mM for N-but-3-en-1-yl-5-(3,4-dihydroxyphenyl)furan-2-carboxamide (using Fe2+-activated MetAP enzyme) [Wang 2009]; 0.0012 mM for N-cyclobutyl-5-(3,4-dihydroxyphenyl)furan-2-carboxamide (using Fe2+-activated MetAP enzyme) [Wang 2009]; 0.0067 mM for N-but-3-en-1-yl-5-(3,4-dihydroxyphenyl)furan-2-carboxamide (using Mn2+-activated MetAP enzyme) [Wang 2009]; 0.0079 mM for N-cyclobutyl-5-(3,4-dihydroxyphenyl)furan-2-carboxamide (using Mn2+-activated MetAP enzyme) [Wang 2009]
IC50 in Escherichia coli: 0.0106 mM for 4-(5-fluoropyrimidin-2-yl)benzene-1,2-diol (using Fe2+-activated MetAP enzyme) [Wang 2009]; 0.011 mM for N-cyclopentyl-5-(3,4-dihydroxyphenyl)-1,3-oxazole-4-carboxamide (using Fe2+-activated MetAP enzyme) [Wang 2009]; 0.0112 mM for 4-(5-methoxy-1,3-oxazol-2-yl)benzene-1,2-diol (using Fe2+-activated MetAP enzyme) [Wang 2009]; 0.0118 mM for N-cyclopentyl-5-(3,4-dihydroxyphenyl)furan-2-carboxamide (using Mn2+-activated MetAP enzyme) [Wang 2009]; 0.0134 mM for N-but-3-en-1-yl-5-(3,4-dihydroxyphenyl)-1,3-oxazole-4-carboxamide (using Fe2+-activated MetAP enzyme) [Wang 2009]; 0.014 mM for ethyl 5-(3,4-dihydroxyphenyl)-1,3-oxazole-4-carboxylate (using Fe2+-activated MetAP enzyme) [Wang 2009]; 0.0148 mM for N-cyclopropyl-5-(3,4-dihydroxyphenyl)furan-2-carboxamide (using Fe2+-activated MetAP enzyme) [Wang 2009]; 0.0161 mM for 4-(1-benzyl-1H-1,2,3-triazol-4-yl)benzene-1,2-diol (using Fe2+-activated MetAP enzyme) [Wang 2009]; 0.0193 mM for 4-pyridin-2-ylbenzene-1,2-diol (using Fe2+-activated MetAP enzyme) [Wang 2009]; 0.0195 mM for 4-(1-benzyl-1H-1,2,3-triazol-4-yl)benzene-1,2-diol (using Co2+-activated MetAP enzyme) [Wang 2009]; 0.0212 mM for N-but-3-en-1-yl-5-(3,4-dihydroxyphenyl)furan-2-carboxamide (using Co2+-activated MetAP enzyme) [Wang 2009]; 0.0225 mM for N-cyclobutyl-5-(3,4-dihydroxyphenyl)furan-2-carboxamide (using Co2+-activated MetAP enzyme) [Wang 2009]; 0.0246 mM for 4-(1-benzyl-1H-1,2,3-triazol-4-yl)benzene-1,2-diol (using Mn2+-activated MetAP enzyme) [Wang 2009]; 0.0255 mM for 4-pyrimidin-2-ylbenzene-1,2-diol (using Fe2+-activated MetAP enzyme) [Wang 2009]; 0.0301 mM for N-cyclopentyl-5-(3,4-dihydroxyphenyl)furan-2-carboxamide (using Co2+-activated MetAP enzyme) [Wang 2009]; 0.0526 mM for 4-(5-fluoropyrimidin-2-yl)benzene-1,2-diol (using Co2+-activated MetAP enzyme) [Wang 2009]; 0.1 mM for 4-(1-methyl-1H-imidazol-2-yl)benzene-1,2-diol (IC50 above 0.1 mM, using Fe2+, Co2+, or Mn2+-activated MetAP enzymes) [Wang 2009]; 0.008 mM for 4-(3-methylthiophen-2-yl)benzene-1,2-diol (using Fe2+-activated MetAP enzyme) [Chai 2008]; 0.0131 mM for 4-(2-methyl-1,3-thiazol-4-yl)benzene-1,2-diol (using Fe2+-activated MetAP enzyme) [Chai 2008]; 0.023 mM for 4-(3-methylthiophen-2-yl)benzene-1,2-diol (using Mn2+-activated MetAP enzyme) [Chai 2008]; 0.041 mM for 4-(3-methylthiophen-2-yl)benzene-1,2-diol (using Co2+-activated MetAP enzyme) [Chai 2008]; 0.032 mM for ((2RS,3R)-3-amino-2-hydroxy-5-ethylthio)pentanoyl-((S)-(-)-(1-naphthyl)ethyl)amide (Co2+-loaded wild type enzyme, in 25 mM HEPES buffer, pH 7.5, containing 150 mM KCl, at 30°C) [Mitra 2009b]
IC50 in Escherichia coli: 0.034 mM for ((2RS,3R)-3-amino-2-hydroxy-5-ethylthio)pentanoyl-((S)-(-)-(1-naphthyl)ethyl)amide (Mn2+-loaded wild type enzyme, in 25 mM HEPES buffer, pH 7.5, containing 150 mM KCl, at 30°C) [Mitra 2009b]; 0.044 mM for 3-((2-naphthylmethyl)sulfanyl)-4H-1,2,4-triazole (Co2+-loaded wild type enzyme, in 25 mM HEPES buffer, pH 7.5, containing 150 mM KCl, at 30°C) [Mitra 2009b]; 1 mM for 3-((2-naphthylmethyl)sulfanyl)-4H-1,2,4-triazole (Mn2+-loaded wild type enzyme, in 25 mM HEPES buffer, pH 7.5, containing 150 mM KCl, at 30°C) [Mitra 2009b]; 0.0021 mM for 4-(4-bromo-2,5-dimethylthiophen-3-yl)benzene-1,2-diol (Mn2+-loaded wild type enzyme, in 50 mM MOPS (pH 7.0), 0.02 mM MnCl2) [Wang 2008b]; 0.0024 mM for 4-(4-bromo-2,5-dimethylthiophen-3-yl)benzene-1,2-diol (Co2+-loaded wild type enzyme, in 50 mM MOPS (pH 7.0), 0.01 mM CoCl2) [Wang 2008b]; 0.0031 mM for 4-(4-bromo-2,5-dimethylthiophen-3-yl)benzene-1,2-diol (Fe2+-loaded wild type enzyme, in 50 mM MOPS (pH 7.0), 0.05 mM FeCl2 with 0.1 mM ascorbic acid) [Wang 2008b]; 0.0038 mM for 4-(thiophen-3-yl)benzene-1,2-diol (Fe2+-loaded wild type enzyme, in 50 mM MOPS (pH 7.0), 0.05 mM FeCl2) [Wang 2008b]; 0.0051 mM for 4-(thiophen-2-yl)benzene-1,2-diol (Fe2+-loaded wild type enzyme, in 50 mM MOPS (pH 7.0), 0.05 mM FeCl2 with 0.1 mM ascorbic acid) [Wang 2008b]; 0.0066 mM for 4-(2-aminothiazol-4-yl)benzene-1,2-diol (Co2+-loaded wild type enzyme, in 50 mM MOPS (pH 7.0), 0.01 mM CoCl2) [Wang 2008b]; 0.0066 mM for 4-(2-aminothiazol-4-yl)benzene-1,2-diol (Fe2+-loaded wild type enzyme, in 50 mM MOPS (pH 7.0), 0.05 mM FeCl2 with 0.1 mM ascorbic acid) [Wang 2008b]; 0.0073 mM for 4-(3-(2-bromoethyl)thiophen-2-yl)benzene-1,2-diol (Fe2+-loaded wild type enzyme, in 50 mM MOPS (pH 7.0), 0.05 mM FeCl2 with 0.1 mM ascorbic acid) [Wang 2008b]; 0.0074 mM for 4-(2,5-dimethylthiophen-3-yl)benzene-1,2-diol (Fe2+-loaded wild type enzyme, in 50 mM MOPS (pH 7.0), 0.05 mM FeCl2 with 0.1 mM ascorbic acid) [Wang 2008b]; 0.0078 mM for N-cyclopropyl-2-(3,4-dihydroxyphenyl)thiophene-3-carboxamide (Fe2+-loaded wild type enzyme, in 50 mM MOPS (pH 7.0), 0.05 mM FeCl2 with 0.1 mM ascorbic acid) [Wang 2008b]; 0.008 mM for 4-(3-methylthiophen-2-yl)benzene-1,2-diol (Fe2+-loaded wild type enzyme, in 50 mM MOPS (pH 7.0), 0.05 mM FeCl2 with 0.1 mM ascorbic acid) [Wang 2008b]; 0.0092 mM for 4-(3-butylthiophen-2-yl)benzene-1,2-diol (Fe2+-loaded wild type enzyme, in 50 mM MOPS (pH 7.0), 0.05 mM FeCl2 with 0.1 mM ascorbic acid) [Wang 2008b]; 0.0111 mM for cyclopropyl 5-(3,4-dihydroxyphenyl)-2-methyl-1,3-thiazole-4-carboxylate (Fe2+-loaded wild type enzyme, in 50 mM MOPS (pH 7.0), 0.05 mM FeCl2 with 0.1 mM ascorbic acid) [Wang 2008b]
IC50 in Escherichia coli: 0.0128 mM for 4-(5-chlorothiophen-2-yl)benzene-1,2-diol (Fe2+-loaded wild type enzyme, in 50 mM MOPS (pH 7.0), 0.05 mM FeCl2 with 0.1 mM ascorbic acid) [Wang 2008b]; 0.0129 mM for 4-(3-ethylthiophen-2-yl)benzene-1,2-diol (Fe2+-loaded wild type enzyme, in 50 mM MOPS (pH 7.0), 0.05 mM FeCl2 with 0.1 mM ascorbic acid) [Wang 2008b]; 0.013 mM for 4-(2-methyl-1,3-thiazol-4-yl)benzene-1,2-diol (Fe2+-loaded wild type enzyme, in 50 mM MOPS (pH 7.0), 0.05 mM FeCl2 with 0.1 mM ascorbic acid) [Wang 2008b]; 0.014 mM for 4-(3-(2-bromoethyl)thiophen-2-yl)benzene-1,2-diol (Co2+-loaded wild type enzyme, in 50 mM MOPS (pH 7.0), 0.01 mM CoCl2) [Wang 2008b]; 0.014 mM for 4-(3-propylthiophen-2-yl)benzene-1,2-diol (Fe2+-loaded wild type enzyme, in 50 mM MOPS (pH 7.0), 0.05 mM FeCl2 with 0.1 mM ascorbic acid) [Wang 2008b]; 0.0148 mM for 5-(3,4-dihydroxyphenyl)thiophene-2-carbonitrile (Fe2+-loaded wild type enzyme, in 50 mM MOPS (pH 7.0), 0.05 mM FeCl2 with 0.1 mM ascorbic acid) [Wang 2008b]; 0.0154 mM for 5-(3,4-dihydroxyphenyl)-N-isopropyl-2-methylthiazole-4-carboxamide (Co2+-loaded wild type enzyme, in 50 mM MOPS (pH 7.0), 0.01 mM CoCl2) [Wang 2008b]; 0.0154 mM for 5-(3,4-dihydroxyphenyl)-N-isopropyl-2-methylthiazole-4-carboxamide (Fe2+-loaded wild type enzyme, in 50 mM MOPS (pH 7.0), 0.05 mM FeCl2 with 0.1 mM ascorbic acid) [Wang 2008b]; 0.0157 mM for 4-(thiophen-2-yl)benzene-1,2-diol (Mn2+-loaded wild type enzyme, in 50 mM MOPS (pH 7.0), 0.02 mM MnCl2) [Wang 2008b]; 0.0166 mM for 4-(1,3-thiazol-2-yl)benzene-1,2-diol (Fe2+-loaded wild type enzyme, in 50 mM MOPS (pH 7.0), 0.05 mM FeCl2 with 0.1 mM ascorbic acid) [Wang 2008b]; 0.0202 mM for 4-(2,5-dichlorothiophen-3-yl)benzene-1,2-diol (Fe2+-loaded wild type enzyme, in 50 mM MOPS (pH 7.0), 0.05 mM FeCl2 with 0.1 mM ascorbic acid) [Wang 2008b]; 0.0224 mM for 4-(3-(2-bromoethyl)thiophen-2-yl)benzene-1,2-diol (Mn2+-loaded wild type enzyme, in 50 mM MOPS (pH 7.0), 0.02 mM MnCl2) [Wang 2008b]; 0.023 mM for 4-(3-methylthiophen-2-yl)benzene-1,2-diol (Mn2+-loaded wild type enzyme, in 50 mM MOPS (pH 7.0), 0.02 mM MnCl2) [Wang 2008b]; 0.0237 mM for 4-(thiophen-2-yl)benzene-1,2-diol (Co2+-loaded wild type enzyme, in 50 mM MOPS (pH 7.0), 0.01 mM CoCl2) [Wang 2008b]; 0.0238 mM for N-cyclopropyl-5-(3,4-dihydroxyphenyl)thiophene-2-carboxamide (Fe2+-loaded wild type enzyme, in 50 mM MOPS (pH 7.0), 0.05 mM FeCl2 with 0.1 mM ascorbic acid) [Wang 2008b]; 0.0275 mM for 4-(thiophen-3-yl)benzene-1,2-diol (Mn2+-loaded wild type enzyme, in 50 mM MOPS (pH 7.0), 0.02 mM MnCl2) [Wang 2008b]
IC50 in Escherichia coli: 0.028 mM for 4-(5-methylthiophen-2-yl)benzene-1,2-diol (Mn2+-loaded wild type enzyme, in 50 mM MOPS (pH 7.0), 0.02 mM MnCl2) [Wang 2008b]; 0.0285 mM for N-cyclopropyl-5-(3,4-dihydroxyphenyl)thiophene-2-carboxamide (Co2+-loaded wild type enzyme, in 50 mM MOPS (pH 7.0), 0.01 mM CoCl2) [Wang 2008b]; 0.0304 mM for 5-(3,4-dihydroxyphenyl)thiophene-2-carbonitrile (Mn2+-loaded wild type enzyme, in 50 mM MOPS (pH 7.0), 0.02 mM MnCl2) [Wang 2008b]; 0.0327 mM for 4-(5-methylthiophen-2-yl)benzene-1,2-diol (Fe2+-loaded wild type enzyme, in 50 mM MOPS (pH 7.0), 0.05 mM FeCl2 with 0.1 mM ascorbic acid) [Wang 2008b]; 0.034 mM for N-cyclopropyl-5-(3,4-dihydroxyphenyl)thiophene-2-carboxamide (Mn2+-loaded wild type enzyme, in 50 mM MOPS (pH 7.0), 0.02 mM MnCl2) [Wang 2008b]; 0.0343 mM for 4-(3-propylthiophen-2-yl)benzene-1,2-diol (Mn2+-loaded wild type enzyme, in 50 mM MOPS (pH 7.0), 0.02 mM MnCl2) [Wang 2008b]; 0.0363 mM for 5-(3,4-dihydroxyphenyl)thiophene-2-carbonitrile (Co2+-loaded wild type enzyme, in 50 mM MOPS (pH 7.0), 0.01 mM CoCl2) [Wang 2008b]; 0.0404 mM for 4-(thiophen-3-yl)benzene-1,2-diol (Co2+-loaded wild type enzyme, in 50 mM MOPS (pH 7.0), 0.01 mM CoCl2) [Wang 2008b]; 0.0427 mM for 4-(3-methylthiophen-2-yl)benzene-1,2-diol (Co2+-loaded wild type enzyme, in 50 mM MOPS (pH 7.0), 0.01 mM CoCl2) [Wang 2008b]; 0.0448 mM for 4-(5-chlorothiophen-2-yl)benzene-1,2-diol (Mn2+-loaded wild type enzyme, in 50 mM MOPS (pH 7.0), 0.02 mM MnCl2) [Wang 2008b]; 0.0482 mM for 4-(3-butylthiophen-2-yl)benzene-1,2-diol (Mn2+-loaded wild type enzyme, in 50 mM MOPS (pH 7.0), 0.02 mM MnCl2) [Wang 2008b]; 0.0486 mM for 4-(2,5-dichlorothiophen-3-yl)benzene-1,2-diol (Mn2+-loaded wild type enzyme, in 50 mM MOPS (pH 7.0), 0.02 mM MnCl2) [Wang 2008b]; 0.0515 mM for 4-(5-methylthiophen-2-yl)benzene-1,2-diol (Co2+-loaded wild type enzyme, in 50 mM MOPS (pH 7.0), 0.01 mM CoCl2) [Wang 2008b]; 0.0557 mM for 4-(3-ethylthiophen-2-yl)benzene-1,2-diol (Mn2+-loaded wild type enzyme, in 50 mM MOPS (pH 7.0), 0.02 mM MnCl2) [Wang 2008b]; 0.0624 mM for 4-(2,5-dichlorothiophen-3-yl)benzene-1,2-diol (Co2+-loaded wild type enzyme, in 50 mM MOPS (pH 7.0), 0.01 mM CoCl2) [Wang 2008b]; 0.0626 mM for 4-(3-ethylthiophen-2-yl)benzene-1,2-diol (Co2+-loaded wild type enzyme, in 50 mM MOPS (pH 7.0), 0.01 mM CoCl2) [Wang 2008b]; 0.0923 mM for cyclopropyl 5-(3,4-dihydroxyphenyl)-2-methyl-1,3-thiazole-4-carboxylate (Co2+-loaded wild type enzyme, in 50 mM MOPS (pH 7.0), 0.01 mM CoCl2) [Wang 2008b]
IC50 in Escherichia coli: 0.1 mM for N-cyclopropyl-2-(3,4-dihydroxyphenyl)thiophene-3-carboxamide (IC50 above 0.1 mM, Co2+-loaded wild type enzyme, in 50 mM MOPS (pH 7.0), 0.01 mM CoCl2) [Wang 2008b]; 0.1 mM for 4-(5-chlorothiophen-2-yl)benzene-1,2-diol (IC50 above 0.1 mM, Co2+-loaded wild type enzyme, in 50 mM MOPS (pH 7.0), 0.01 mM CoCl2) [Wang 2008b]; 0.1 mM for 4-(3-propylthiophen-2-yl)benzene-1,2-diol (IC50 above 0.1 mM, Co2+-loaded wild type enzyme, in 50 mM MOPS (pH 7.0), 0.01 mM CoCl2) [Wang 2008b]; 0.1 mM for 4-(3-butylthiophen-2-yl)benzene-1,2-diol (IC50 above 0.1 mM, Co2+-loaded wild type enzyme, in 50 mM MOPS (pH 7.0), 0.01 mM CoCl2) [Wang 2008b]; 0.1 mM for 4-(2,5-dimethylthiophen-3-yl)benzene-1,2-diol (IC50 above 0.1 mM, Co2+-loaded wild type enzyme, in 50 mM MOPS (pH 7.0), 0.01 mM CoCl2) [Wang 2008b]; 0.1 mM for N-cyclopropyl-2-(3,4-dihydroxyphenyl)thiophene-3-carboxamide (IC50 above 0.1 mM, Mn2+-loaded wild type enzyme, in 50 mM MOPS (pH 7.0), 0.02 mM MnCl2) [Wang 2008b]; 0.1 mM for 4-(2,5-dimethylthiophen-3-yl)benzene-1,2-diol (IC50 above 0.1 mM, Mn2+-loaded wild type enzyme, in 50 mM MOPS (pH 7.0), 0.02 mM MnCl2) [Wang 2008b]; 0.1 mM for 4-(2-aminothiazol-4-yl)benzene-1,2-diol (IC50 above 0.1 mM, Mn2+-loaded wild type enzyme, in 50 mM MOPS (pH 7.0), 0.02 mM MnCl2) [Wang 2008b]; 0.1 mM for cyclopropyl 5-(3,4-dihydroxyphenyl)-2-methyl-1,3-thiazole-4-carboxylate (Mn2+-loaded wild type enzyme, in 50 mM MOPS (pH 7.0), 0.02 mM MnCl2) [Wang 2008b]; 0.1 mM for 5-(3,4-dihydroxyphenyl)-N-isopropyl-2-methylthiazole-4-carboxamide (Mn2+-loaded wild type enzyme, in 50 mM MOPS (pH 7.0), 0.02 mM MnCl2) [Wang 2008b]; IC50 values for N-(quinolin-8-yl)methanesulfonamide with different metal ions, overview [Chai 2009b]; inhibitor screening, assay method development, and assay validation, overview [Chai 2010]; 0.00006 mM for N-(1,3-thiazol-2-yl)pyridine-2-carboxamide (pH not specified in the publication, temperature not specified in the publication) [Altmeyer 2010]; 0.00008 mM for 2-(1,3-thiazol-2-yl)-1H-imidazo[4,5-b]pyridine (pH not specified in the publication, temperature not specified in the publication) [Altmeyer 2010]; 0.00011 mM for 2-(pyridin-2-yl)-1H-imidazo[4,5-b]pyridine (pH not specified in the publication, temperature not specified in the publication) [Altmeyer 2010]; 0.00016 mM for 5-nitro-2-(pyridin-2-yl)-1H-benzimidazole (pH not specified in the publication, temperature not specified in the publication) [Altmeyer 2010]; 0.00024 mM for 2-(pyridin-2-yl)-1H-imidazo[4,5-b]pyrazine (pH not specified in the publication, temperature not specified in the publication) [Altmeyer 2010]
IC50 in Escherichia coli: 0.00038 mM for 8-(pyridin-2-yl)-7H-purine (pH not specified in the publication, temperature not specified in the publication) [Altmeyer 2010]; 0.00043 mM for 2-(pyridin-2-yl)-1H-benzimidazole-5-carbonitrile (pH not specified in the publication, temperature not specified in the publication) [Altmeyer 2010]; 0.00046 mM for 1-benzyl-2-(1,3-thiazol-4-yl)-1H-benzimidazole (pH not specified in the publication, temperature not specified in the publication) [Altmeyer 2010]; 0.00047 mM for thiabendazole (pH not specified in the publication, temperature not specified in the publication) [Altmeyer 2010]; 0.0005 mM for 1-methyl-2-(1,3-thiazol-4-yl)-1H-benzimidazole (pH not specified in the publication, temperature not specified in the publication) [Altmeyer 2010]; 0.00054 mM for N-(1,3-thiazol-2-yl)-1H-benzimidazol-2-amine (pH not specified in the publication, temperature not specified in the publication) [Altmeyer 2010]; 0.00055 mM for 2-(pyridin-2-yl)-1H-imidazo[4,5-c]pyridine (pH not specified in the publication, temperature not specified in the publication) [Altmeyer 2010]; 0.00057 mM for 2-(pyridin-2-yl)-1H-benzimidazole (pH not specified in the publication, temperature not specified in the publication) [Altmeyer 2010]; 0.00077 mM for 8-hydroxy quinoline (pH not specified in the publication, temperature not specified in the publication) [Altmeyer 2010]; 0.00078 mM for 2-(1H-benzimidazol-2-yl)pyridin-3-ol (pH not specified in the publication, temperature not specified in the publication) [Altmeyer 2010]; 0.00097 mM for 2-(pyridin-2-yl)-1H-benzimidazol-5-amine (pH not specified in the publication, temperature not specified in the publication) [Altmeyer 2010]; 0.00099 mM for 1-benzyl-2-(pyridin-2-yl)-1H-benzimidazole (pH not specified in the publication, temperature not specified in the publication) [Altmeyer 2010]; 0.0012 mM for 5-nitro-2-(1,3-thiazol-4-yl)-1H-benzimidazole (pH not specified in the publication, temperature not specified in the publication) [Altmeyer 2010]; 0.0013 mM for 6-(1H-benzimidazol-2-yl)pyridin-2(1H)-one (pH not specified in the publication, temperature not specified in the publication) [Altmeyer 2010]; 0.0015 mM for 5-fluoro-2-(pyridin-2-yl)-1H-benzimidazole (pH not specified in the publication, temperature not specified in the publication) [Altmeyer 2010]; 0.0017 mM for 2-(1,3-thiazol-4-yl)-1H-imidazo[4,5-c]pyridine (pH not specified in the publication, temperature not specified in the publication) [Altmeyer 2010]; 0.0017 mM for 5-chloro-2-(pyridin-2-yl)-1H-benzimidazole (pH not specified in the publication, temperature not specified in the publication) [Altmeyer 2010]
IC50 in Escherichia coli: 0.0021 mM for 5-methyl-2-(pyridin-2-yl)-1H-benzimidazole (pH not specified in the publication, temperature not specified in the publication) [Altmeyer 2010]; 0.0024 mM for 5,6-dimethyl-2-(pyridin-2-yl)-1H-benzimidazole (pH not specified in the publication, temperature not specified in the publication) [Altmeyer 2010]; 0.0024 mM for phenyl[2-(1,3-thiazol-4-yl)-1H-benzimidazol-5-yl]methanone (pH not specified in the publication, temperature not specified in the publication) [Altmeyer 2010]; 0.0026 mM for 5-tert-butyl-2-(pyridin-2-yl)-1H-benzimidazole (pH not specified in the publication, temperature not specified in the publication) [Altmeyer 2010]; 0.0028 mM for N-(5-methyl-1,2-oxazol-3-yl)pyridine-2-carboxamide (pH not specified in the publication, temperature not specified in the publication) [Altmeyer 2010]; 0.0034 mM for 2-(1,3-thiazol-4-yl)-1H-benzimidazol-5-amine (pH not specified in the publication, temperature not specified in the publication) [Altmeyer 2010]; 0.0039 mM for 5-tert-butyl-2-(1,3-thiazol-4-yl)-1H-benzimidazole (pH not specified in the publication, temperature not specified in the publication) [Altmeyer 2010]; 0.0043 mM for 5-fluoro-2-(1,3-thiazol-4-yl)-1H-benzimidazole (pH not specified in the publication, temperature not specified in the publication) [Altmeyer 2010]; 0.0046 mM for 2-(pyrazin-2-yl)-1H-benzimidazole (pH not specified in the publication, temperature not specified in the publication) [Altmeyer 2010]; 0.0052 mM for 5-chloro-2-(1,3-thiazol-4-yl)-1H-benzimidazole (pH not specified in the publication, temperature not specified in the publication) [Altmeyer 2010]; 0.0072 mM for 5-methyl-2-(1,3-thiazol-4-yl)-1H-benzimidazole (pH not specified in the publication, temperature not specified in the publication) [Altmeyer 2010]; 0.009 mM for 1-(1H-benzimidazol-2-yl)thiourea (pH not specified in the publication, temperature not specified in the publication) [Altmeyer 2010]; 0.01 mM for 5,6-dimethyl-2-(1,3-thiazol-4-yl)-1H-benzimidazole (pH not specified in the publication, temperature not specified in the publication) [Altmeyer 2010]; 0.011 mM for N-(quinolin-8-yl)benzenesulfonamide (pH not specified in the publication, temperature not specified in the publication) [Altmeyer 2010]; 0.002 mM for 5-(2-chlorophenyl)-2-furohydrazide (Mn2+-activated enzyme (0.004 mM MnCl2), pH 7.5, 21°C) [Shapiro 2011]; 0.03 mM for N-2-[(3,5-difluorophenyl)acetyl]-N-[(3S,7R)-1-methyl-2-oxo-7-phenyl-2,3,4,7-tetrahydro-1H-azepin-3-yl]-L-alaninamide (pH not specified in the publication, temperature not specified in the publication) [Rose 2015]

References:
[Luo 2003] Luo, Q.L.; Li, J.Y.; Liu, Z.Y.; Chen, L.L.; Li, J.; Qian, Z.; Shen, Q.; Li, Y.; Lushington, G.H.; Ye, Q.Z.; Nan, F.J. Discovery and structural modification of inhibitors of methionine aminopeptidases from Escherichia coli and Saccharomyces cerevisiae (2003), J. Med. Chem., 46, 2631-2640.
[Mitra 2006] Mitra, S.; Dygas-Holz, A.M.; Jiracek, J.; Zertova, M.; Zakova, L.; Holz, R.C. A new colorimetric assay for methionyl aminopeptidases: examination of the binding of a new class of pseudopeptide analog inhibitors (2006), Anal. Biochem., 357, 43-49.
[Qiu 2007] Qiu, W.; Xu, J.; Li, J.; Li, J.; Nan, F. Activity-based protein profiling for type I methionine aminopeptidase by using photo-affinity trimodular probes (2007), Chembiochem, 8, 1351-1358.
[Vedantham 2008a] Vedantham, P.; Guerra, J.M.; Schoenen, F.; Huang, M.; Gor, P.J.; Georg, G.I.; Wang, J.L.; Neuenswander, B.; Lushington, G.H.; Mitscher, L.A.; Ye, Q.Z.; Hanson, P.R. Ionic immobilization, diversification, and release: application to the generation of a library of methionine aminopeptidase inhibitors (2008), J. Comb. Chem., 10, 185-194.
[Huang 2007] Huang, M.; Xie, S.X.; Ma, Z.Q.; Huang, Q.Q.; Nan, F.J.; Ye, Q.Z. Inhibition of monometalated methionine aminopeptidase: inhibitor discovery and crystallographic analysis (2007), J. Med. Chem., 50, 5735-5742.
[Evdokimov 2007] Evdokimov, A.G.; Pokross, M.; Walter, R.L.; Mekel, M.; Barnett, B.L.; Amburgey, J.; Seibel, W.L.; Soper, S.J.; Djung, J.F.; Fairweather, N.; Diven, C.; Rastogi, V.; Grinius, L.; Klanke, C.; Siehnel, R.; Twinem, T.; Andrews, R.; Curnow, A. Serendipitous discovery of novel bacterial methionine aminopeptidase inhibitors (2007), Proteins, 66, 538-546.
[Wang 2009] Wang, W.L.; Chai, S.C.; Ye, Q.Z. Synthesis and structure-function analysis of Fe(II)-form-selective antibacterial inhibitors of Escherichia coli methionine aminopeptidase (2009), Bioorg. Med. Chem. Lett., 19, 1080-1083.
[Chai 2008] Chai, S.C.; Wang, W.L.; Ye, Q.Z. FE(II) is the native cofactor for Escherichia coli methionine aminopeptidase (2008), J. Biol. Chem., 283, 26879-26885.
[Mitra 2009b] Mitra, S.; Sheppard, G.; Wang, J.; Bennett, B.; Holz, R.C. Analyzing the binding of Co(II)-specific inhibitors to the methionyl aminopeptidases from Escherichia coli and Pyrococcus furiosus (2009), J. Biol. Inorg. Chem., 14, 573-585.
[Wang 2008b] Wang, W.L.; Chai, S.C.; Huang, M.; He, H.Z.; Hurley, T.D.; Ye, Q.Z. Discovery of inhibitors of Escherichia coli methionine aminopeptidase with the Fe(II)-form selectivity and antibacterial activity (2008), J. Med. Chem., 51, 6110-6120.
[Chai 2009b] Chai, S.C.; Ye, Q.Z. Metal-mediated inhibition is a viable approach for inhibiting cellular methionine aminopeptidase (2009), Bioorg. Med. Chem. Lett., 19, 6862-6864.
[Chai 2010] Chai, S.C.; Ye, Q.Z. A cell-based assay that targets methionine aminopeptidase in a physiologically relevant environment (2010), Bioorg. Med. Chem. Lett., 20, 2129-2132.
[Altmeyer 2010] Altmeyer, M.A.; Marschner, A.; Schiffmann, R.; Klein, C.D. Subtype-selectivity of metal-dependent methionine aminopeptidase inhibitors (2010), Bioorg. Med. Chem. Lett., 20, 4038-4044.
[Shapiro 2011] Shapiro, A.B.; Gao, N.; Thresher, J.; Walkup, G.K.; Whiteaker, J. A high-throughput absorbance-based assay for methionine produced by methionine aminopeptidase using S-adenosyl-L-methionine synthetase (2011), J. Biomol. Screen., 16, 494-505.
[Rose 2015] Rose, J.A.; Lahiri, S.D.; McKinney, D.C.; Albert, R.; Morningstar, M.L.; Shapiro, A.B.; Fisher, S.L.; Fleming, P.R. Novel broad-spectrum inhibitors of bacterial methionine aminopeptidase (2015), Bioorg. Med. Chem. Lett., 25, 3301-3306 .